Koduru2022 - Lactobacillus casei BL23 (BioModels MODEL2210190002): Not in pathways
Organism: Lacticaseibacillus casei BL23
53 reactions and 59 genes.

1. Acetoacetate carboxy-lyase (acetone-forming), EC 4.1.1.4
   Acetoacetate => Acetone + CO2  (cytoplasm)
   Genes: COBRAProtein38 [LCABL_RS03845]

2. ADP-ribose diphosphatase, EC 3.6.1.13
   ADPribose + H2O => AMP + 2 H+ + alpha-D-Ribose 5-phosphate  (cytoplasm)
   Genes: COBRAProtein69 [LCABL_RS07410] or COBRAProtein68 [LCABL_RS04695] or COBRAProtein70 [LCABL_RS08105] or COBRAProtein67 [LCABL_RS00535] or COBRAProtein71 [LCABL_RS14790]

3. pseudouridylate synthase, EC 4.2.1.70
   alpha-D-Ribose 5-phosphate + Uracil => H2O + Pseudouridine 5'-phosphate  (cytoplasm)
   Genes: COBRAProtein459 [LCABL_RS04680] or COBRAProtein463 [LCABL_RS08715] or COBRAProtein460 [LCABL_RS05015] or COBRAProtein462 [LCABL_RS08210] or COBRAProtein464 [LCABL_RS09505] or COBRAProtein465 [LCABL_RS12885] or COBRAProtein461 [LCABL_RS07775]

4. Asparaginyl-tRNA hydrolase, EC 3.1.1.29
   L-Asparaginyl-tRNA(Asn) + H2O => L-Asparagine + 2 H+ + tRNA(Asp)  (cytoplasm)
   Genes: COBRAProtein101 [LCABL_RS13250]

5. ferrocytochrome-c:hydrogen-peroxide oxidoreductase, EC 1.11.1.5
   2 Ferrocytochrome_c + Hydrogen peroxide + 2 H+ <=> 2 Ferricytochrome_c + 2 H2O  (cytoplasm)
   Genes: COBRAProtein125 [LCABL_RS03980]

6. D-Alanine:poly(ribitol phosphate) ligase (AMP-forming), EC 6.1.1.13
   D-Alanine + ATP + poly(ribitol phosphate) => O-D-alanyl-poly(ribitol phosphate) + AMP + Diphosphate  (cytoplasm)
   Genes: (COBRAProtein160 [LCABL_RS04220] or COBRAProtein162 [LCABL_RS04230]) and COBRAProtein160 [LCABL_RS04220] Closed in the default model.

7. exopolyphosphatase, EC 3.6.1.11
   H2O + Polyphosphate => 2 H+ + Phosphate  (cytoplasm)
   Genes: COBRAProtein194 [LCABL_RS13585] or COBRAProtein195 [LCABL_RS13595]

8. carbonate dehydratase (HCO3 equilibration reaction), EC 4.2.1.1
   CO2 + H2O <=> H+ + Bicarbonate  (cytoplasm)
   Genes: COBRAProtein310 [LCABL_RS03490]

9. myo-inositol 1-phosphatase, EC 3.1.3.25
   H2O + 1D-myo-Inositol 1-phosphate => myo-Inositol + Phosphate  (cytoplasm)
   Genes: COBRAProtein371 [LCABL_RS07530]

10. MoaD:cysteine sulfur transferase
   MPT synthase small subunit MoaD + ATP + L-Cysteine + H2O => MPT synthase sulfurylated small subunit (MoaD-SH) + AMP + Diphosphate + L-Serine  (cytoplasm)
   Genes: (COBRAProtein378 [LCABL_RS07230] and COBRAProtein377 [LCABL_RS07225]) or (COBRAProtein380 [LCABL_RS07430] and COBRAProtein379 [LCABL_RS07425])

11. nh4 Dissociation extracellular
   Ammonium => H+ + Ammonia  (extracellular) Closed in the default model.

12. NADH oxidase (H2O2 forming), EC 1.6.3.3
   H+ + NADH + O2 => Hydrogen peroxide + NAD+  (cytoplasm)
   Genes: COBRAProtein392 [LCABL_RS01390]

13. NADH oxidase (H2O forming), EC 1.6.3.3
   2 H+ + 2 NADH + O2 => 2 H2O + 2 NAD+  (cytoplasm)
   Genes: COBRAProtein392 [LCABL_RS01390]

14. 2-nitropropane dioxygenase, EC 1.13.11.32
   2 2-Nitropropane + O2 => 2 Acetone + 2 H+ + 2 Nitrite  (cytoplasm)
   Genes: COBRAProtein192 [LCABL_RS11210]

15. NADH peroxidase, EC 1.11.1.1
   Hydrogen peroxide + H+ + NADH => 2 H2O + NAD+  (cytoplasm)
   Genes: COBRAProtein393 [LCABL_RS02320]

16. phosphoglycolate phosphatase, EC 3.1.3.18
   2-Phosphoglycolate + H2O => Glycolate + Phosphate  (cytoplasm)
   Genes: COBRAProtein422 [LCABL_RS03685]

17. inorganic diphosphatase, EC 3.6.1.1
   H2O + Diphosphate => H+ + 2 Phosphate  (cytoplasm)
   Genes: COBRAProtein440 [LCABL_RS07995]

18. polyphosphate kinase, EC 2.7.4.1
   ATP + Diphosphate => ADP + Inorganic triphosphate  (cytoplasm)
   Genes: COBRAProtein443 [LCABL_RS13590]

19. thioredoxin reductase (NADPH), EC 1.8.1.9
   H+ + NADPH + Oxidized thioredoxin => NADP+ + Reduced thioredoxin  (cytoplasm)
   Genes: COBRAProtein509 [LCABL_RS04385] or COBRAProtein510 [LCABL_RS05235]

20. Ferredoxin reductase (NADPH), EC 1.8.1.2
   2 Oxidized ferredoxin + H+ + NADPH <=> 2 Reduced ferredoxin + NADP+  (cytoplasm)
   Genes: COBRAProtein509 [LCABL_RS04385]

21. cysteine desulfurase, EC 2.8.1.7
   L-Cysteine + [2Fe-1S] desulfurated iron-sulfur cluster => L-Alanine + [2Fe-2S] iron-sulfur cluster  (cytoplasm)
   Genes: COBRAProtein377 [LCABL_RS07225] or COBRAProtein379 [LCABL_RS07425] or COBRAProtein544 [LCABL_RS06885]

22. aryl-alcohol dehydrogenase, EC 1.1.1.90
   H+ + NADH + Phenylacetaldehyde <=> NAD+ + Phenylethyl alcohol  (cytoplasm)
   Genes: COBRAProtein560 [LCABL_RS13705] or COBRAProtein561 [LCABL_RS14815]

23. acylphosphatase, EC 3.6.1.7
   3-Phospho-D-glyceroyl phosphate + H2O => 3-Phospho-D-glycerate + H+ + Phosphate  (cytoplasm)
   Genes: COBRAProtein61 [LCABL_RS09255]

24. alcohol dehydrogenase (glycerol), EC 1.1.1.1
   D-Glyceraldehyde + H+ + NADH <=> Glycerol + NAD+  (cytoplasm)
   Genes: COBRAProtein40 [LCABL_RS04130]

25. carboxylic acid dissociation, EC 4.2.1.1
   CO2 + H2O <=> Carbonic acid  (cytoplasm)
   Genes: COBRAProtein310 [LCABL_RS03490]

26. hydrolysis of Leucylleucine in the small intestine for cellular uptake, EC 3.4.11.1
   H2O + Leucylleucine <=> 2 L-Leucine  (cytoplasm)
   Genes: COBRAProtein562 [LCABL_RS12270]

27. UDPglucose:poly(glycerol-phosphate) alpha-D-glucosyltransferase, EC 2.4.1.52
   glycp + UDPglucose <=> gglycp + H+ + UDP  (cytoplasm)

28. Acyl CoA hydrolase
   c11mdd2coa + H2O <=> c11mdd2ena + CoA  (cytoplasm)
   Genes: COBRAProtein596 [LCABL_RS10525]

29. aldehyde dehydrogenase (D-glyceraldehyde, NAD), EC 1.2.1.3
   D-Glyceraldehyde + H2O + NAD+ => (R)-Glycerate + 2 H+ + NADH  (cytoplasm)
   Genes: COBRAProtein496 [LCABL_RS12005]

30. Choline dehydrogenase, EC 1.1.99.1
   Choline + NAD+ <=> Betaine aldehyde + H+ + NADH  (cytoplasm)
   Genes: COBRAProtein40 [LCABL_RS04130]

31. cobyrinate L glutamine amido ligase ADP forming, EC 6.3.5.11
   2 ATP + Cobyrinate + 2 L-Glutamine + 2 H2O <=> 2 ADP + Cob(II)yrinate a,c diamide + 2 L-Glutamate + 2 H+ + 2 Phosphate  (cytoplasm)
   Genes: COBRAProtein602 [LCABL_RS11360]

32. galactarate hydro lyase 5 dehydro 4 deoxy D glucarate forming, EC 4.2.1.42
   D-Galactarate => 5-Dehydro-4-deoxy-D-glucarate + H2O  (cytoplasm)
   Genes: COBRAProtein502 [LCABL_RS10625]

33. hydroxypyruvate carboxy lyase glycolaldehyde forming, EC 4.1.1.40
   H+ + Hydroxypyruvate <=> CO2 + Glycolaldehyde  (cytoplasm)
   Genes: COBRAProtein35 [LCABL_RS07030]

34. ATP D ribose 5 phosphate 1 phosphotransferase, EC 2.7.4.23
   ATP + alpha-D-Ribose 1-phosphate <=> ADP + H+ + D-Ribose 1,5-bisphosphate  (cytoplasm)
   Genes: COBRAProtein190 [LCABL_RS06745]

35. lactaldehyde dehydrogenase, EC 1.2.1.21
   H2O + L-Lactaldehyde + NAD+ <=> 2 H+ + L-Lactate + NADH  (cytoplasm)

36. 2-dehydro-3-deoxygluconokinase, EC 2.7.1.45
   2-Dehydro-3-deoxy-D-galactonate + ATP => 2-Dehydro-3-deoxy-D-galactonate 6-phosphate + ADP + H+  (cytoplasm)
   Genes: COBRAProtein167 [LCABL_RS01095]

37. 2 dehydro 3 deoxy phosphogluconate aldolase, EC 4.1.2.25
   2-Dehydro-3-deoxy-D-galactonate 6-phosphate => Glyceraldehyde 3-phosphate + Pyruvate  (cytoplasm)
   Genes: COBRAProtein614 [LCABL_RS13995]

38. N5 carboxyethyl ornithine synthase
   H+ + NADPH + L-Ornithine + Pyruvate <=> N5 L 1 carboxyethyl L ornithine + H2O + NADP+  (cytoplasm)
   Genes: COBRAProtein597 [LCABL_RS11495]

39. 2 dehydro 3 deoxy phosphogluconate aldolase, EC 4.1.2.14
   2-Dehydro-3-deoxy-D-gluconate 6-phosphate => Glyceraldehyde 3-phosphate + Pyruvate  (cytoplasm)
   Genes: COBRAProtein614 [LCABL_RS13995] or COBRAProtein632 [LCABL_RS00260]

40. 2',3'-Cyclic UMP 3'-nucleotidohydrolase
   2(dash) 3(dash) Cyclic UMP + H2O <=> 3(dash)-UMP + H+  (cytoplasm)
   Genes: COBRAProtein635 [LCABL_RS05115]

41. 2',3'-Cyclic CMP 3'-nucleotidohydrolase
   2(dash) 3(dash) Cyclic CMP + H2O <=> 3(dash)-CMP + H+  (cytoplasm)
   Genes: COBRAProtein635 [LCABL_RS05115]

42. 2',3'-Cyclic AMP 3'-nucleotidohydrolase
   2(dash) 3(dash) Cyclic AMP + H2O <=> 3(dash)-AMP + H+  (cytoplasm)
   Genes: COBRAProtein635 [LCABL_RS05115]

43. 2',3'-Cyclic GMP 3'-nucleotidohydrolase
   2(dash) 3(dash) Cyclic GMP + H2O <=> 3(dash)-GMP + H+  (cytoplasm)
   Genes: COBRAProtein635 [LCABL_RS05115]

44. acetyl-CoA:phosphinothricin N-acetyltransferase
   Acetyl-CoA + Glufosinate <=> CoA + N-acetylphosphinothricin  (cytoplasm)
   Genes: COBRAProtein636 [LCABL_RS13615]

45. coproporphyrinogen oxidase, EC 1.3.3.3
   Coproporphyrinogen_III + 2 H+ + O2 => 2 CO2 + 2 H2O + Protoporphyrinogen IX  (cytoplasm)
   Genes: COBRAProtein445 [LCABL_RS08705]

46. Spermidine acetyltransferase, EC 2.3.1.57
   Acetyl-CoA + Spermidine => N1_Acetylspermidine + CoA + H+  (cytoplasm)
   Genes: COBRAProtein662 [LCABL_RS14935]

47. Spermidine acetyltransferase N8, EC 2.3.1.57, 2.6.1.29
   Acetyl-CoA + Spermidine => N8_Acetylspermidine + CoA + H+  (cytoplasm)
   Genes: COBRAProtein662 [LCABL_RS14935]

48. superoxide dismutase, EC 1.15.1.1
   2 H+ + 2 Superoxide anion => Hydrogen peroxide + O2  (cytoplasm)
   Genes: COBRAProtein663 [LCABL_RS10095]

49. ferroxidase, EC 1.16.3.1
   4 Fe2 + 4 H+ + O2 => 4 Fe3 + 2 H2O  (cytoplasm)
   Genes: COBRAProtein672 [LCABL_RS00365]

50. isochorismatase, EC 3.3.2.1
   H2O + Isochorismate => 2,3-Dihydro-2,3-dihydroxybenzoate + Pyruvate  (cytoplasm)
   Genes: COBRAProtein673 [LCABL_RS14460] or COBRAProtein639 [LCABL_RS14515]

51. 4-(cytidine 5-diphospho)-2-C-methyl-D-erythritol kinase, EC 2.7.1.148
   4-(cytidine 5'-diphospho)-2-C-methyl-D-erythritol + ATP => 2-phospho-4-(cytidine 5'-diphospho)-2-C-methyl-D-erythritol + ADP + H+  (cytoplasm)
   Genes: COBRAProtein687 [LCABL_RS13465]

52. cysteine desulfurase / selenocysteine lyase, EC 4.4.1.16
   H+ + Pyridoxine phosphate + Selenocysteine => L-Alanine + Pyridoxal 5'-phosphate + Selenide  (cytoplasm)
   Genes: COBRAProtein544 [LCABL_RS06885]

53. O3 acetyl L serine thiosulfate 2 amino 2 carboxyethyltransferase reducing L cysteine forming, EC 2.5.1.47
   O-Acetyl-L-serine + Selenide => Acetate + Selenocysteine  (cytoplasm)
   Genes: COBRAProtein599 [LCABL_RS02695]

Genes: COBRAProtein38, COBRAProtein69, COBRAProtein68, COBRAProtein70, COBRAProtein67, COBRAProtein71, COBRAProtein101, COBRAProtein125, COBRAProtein160, COBRAProtein162, COBRAProtein194, COBRAProtein195, COBRAProtein310, COBRAProtein371, COBRAProtein378, COBRAProtein377, COBRAProtein380, COBRAProtein379, COBRAProtein392, COBRAProtein192, COBRAProtein393, COBRAProtein422, COBRAProtein440, COBRAProtein443, COBRAProtein459, COBRAProtein463, COBRAProtein460, COBRAProtein462, COBRAProtein464, COBRAProtein465, COBRAProtein461, COBRAProtein509, COBRAProtein510, COBRAProtein544, COBRAProtein560, COBRAProtein561, COBRAProtein61, COBRAProtein40, COBRAProtein562, COBRAProtein596, COBRAProtein496, COBRAProtein599, COBRAProtein602, COBRAProtein502, COBRAProtein35, COBRAProtein190, COBRAProtein614, COBRAProtein167, COBRAProtein632, COBRAProtein635, COBRAProtein636, COBRAProtein597, COBRAProtein445, COBRAProtein662, COBRAProtein663, COBRAProtein672, COBRAProtein673, COBRAProtein639, COBRAProtein687